Pathway: glutathione biosynthesis
Organism: Shigella boydii serotype 4 (strain Sb227)

Class: Sulfur metabolism

Sub-pathway: glutathione from L-cysteine and L-glutamate
Step 1 of 2: Glutamate--cysteine ligase, gene gshA (SBO_2829), UniProt Q31X58, EC 6.3.2.2
  L-cysteine + L-glutamate + ATP = gamma-L-glutamyl-L-cysteine + ADP + phosphate + H(+) [RHEA:13285]
  Evidence for the pathway: by sequence model
